# BANP (BTG3 associated nuclear protein)

Organism: Homo sapiens
Source: PhosphoSitePlus regulatory sites

Modified sites with a known effect (2):
- T337 phosphorylation: VKSFSRRtPNSSSYC | function: intracellular localization | note: cytoplasmic localization | PMID 26080397
- T352 phosphorylation: PSEPMMStPPPASEL | function: intracellular localization | note: cytoplasmic localization | PMID 26080397

Protein type: Tumor suppressor
UniProt: Q8N9N5
